A biochemical reaction

Equation
Acetoacetyl-CoA + H2O <=> Acetoacetate + CoA

Compounds
H2O (C00001, H2O)
CoA (C00010, C21H36N7O16P3S)
Acetoacetate (C00164, C4H6O3)
Acetoacetyl-CoA (C00332, C25H40N7O18P3S)

Substrate-product pairs
CoA / Acetoacetyl-CoA (RC00004)
Acetoacetate / Acetoacetyl-CoA (RC00014)

Pathways
Butanoate metabolism (map00650)
Metabolic pathways (map01100)

This reaction is acetoacetyl-CoA hydrolase.
KEGG reaction R01358

Enzymes
acetoacetyl-CoA hydrolase (EC 3.1.2.11)

Comment
catalysed by two enzymes (see R01978+R01360)

Cross-references
RHEA: 15676
